Reaction: UDP (MNXM1102128) + H(+) (MNXM1) + 4-O-(beta-D-glucosyl)-trans-4-sinapoyl alcohol (MNXM6446) = UDP-alpha-D-glucose (MNXM1364019) + (E)-sinapyl alcohol (MNXM1368947)
Mass and charge balanced.

The same reaction in each source database:
- KEGG: UDP-glucose + Sinapyl alcohol <=> UDP + Syringin
- MetaCyc: UDP-alpha-D-glucose + sinapyl alcohol => H+ + syringin + UDP
- Rhea: (E)-sinapyl alcohol + UDP-alpha-D-glucose = 4-O-(beta-D-glucosyl)-trans-4-sinapoyl alcohol + UDP + H(+)
- ModelSEED: UDP-glucose + Sinapyl alcohol = UDP + Syringin
- ModelSEED: Sinapyl alcohol + UDP-GLUCOSE = UDP + Syringin

Names: UDPglucose:coniferyl-alcohol 4'-beta-D-glucosyltransferase; R03605; RXN-90.c; coniferyl-alcohol glucosyltransferase
EC numbers: 2.4.1.111 (coniferyl-alcohol glucosyltransferase)
Source identifiers: KEGG R03605, MetaCyc RXN-90, Rhea 57460, ModelSEED rxn02575, ModelSEED rxn25285
MetaNetX MNXR198223
